Pathway figure: Proposed mechanotransduction mechanism
Paper: Control of cell behaviour through nanovibrational stimulation: nanokicking. Shaun N. Robertson, et al. Philos Trans A Math Phys Eng Sci. 2018 May 28;376(2120):20170290. PMC5915650, F7
Possible Homo sapiens genes, matched automatically to the figure's text: BMP2, CTNNB1, RUNX2, RHO
Possible Mus musculus genes, matched automatically to the figure's text: Bmp2, Ctnnb1, Runx2, Rho, pc, pk

Caption: Proposed mechanotransduction mechanism. Schematic representation of proposed pathways involved in the regulation of osteogenesis in response to nanovibrational stimulation. The TRP-β-catenin pathway is highlighted as it has been experimentally validated as being important to the MSC nanovibrational-induced osteogenesis. Adapted from Tsimbouri et al. []. (Online version in colour.)
